SSX4B (synovial sarcoma, X breakpoint 4B)
Signalling relations curated in SPIKE. Organism: Homo sapiens.

- Interacts with: HIF1A (Y2H) [PMID 16189514]